MNXR116886: diphthamide synthase

Reaction: S-adenosyl-L-homocysteine + diphthine residue = S-adenosyl-L-methionine + 2-[(3S)-3-carboxy-3-(dimethylamino)propyl]-L-histidine residue
Mass and charge balanced.

The same reaction in each source database:
- MetaCyc RXN-11373 (diphthamide synthase): S-adenosyl-L-methionine + a 2-[(3S)-3-carboxy-3-(dimethylammonio)propyl]-L-histidine-[translation elongation factor 2] => a diphthine-[translation elongation factor 2] + S-adenosyl-L-homocysteine + H+
